Ighmbp2: innate immunity interactions
Curated in InnateDB. Organism: Mus musculus.

- Ighmbp2 physically interacts with Stat3 (physical interaction; Ighmbp2 dna). chromatin immunoprecipitation assays, fibroblast, embryonic fibroblast cell line, PMID 18065416